Carboplatin (JP19/USP/INN)
KEGG drug D01363
Also called: Paraplatin (TN)

Properties
Formula: C6H6O4Pt. 2NH3
Exact mass: 371.0445
Mol weight: 371.25

Efficacy
Antineoplastic, Cell growth inhibitor

Diseases
Ovarian carcinoma

Targets
DNA

Class
Antineoplastic
DG01679  Platinum compound

Classification
Anatomical Therapeutic Chemical (ATC) classification > L ANTINEOPLASTIC AND IMMUNOMODULATING AGENTS > L01 ANTINEOPLASTIC AGENTS > L01X OTHER ANTINEOPLASTIC AGENTS > L01XA Platinum compounds > L01XA02 Carboplatin
USP drug classification > Antineoplastics > Alkylating Agents > Alkylating Agents, Other > Carboplatin
Therapeutic category of drugs in Japan > 4  Agents affecting cellular function > 42  Antineoplastics > 429  Miscellaneous > 4291  Other Antitumors
Drug groups > Antineoplastic > DG01679  Platinum compound
Drugs listed in the Japanese Pharmacopoeia > Chemicals

Comment
Platinum compound
DNA alkylator
Therapeutic category: 4291
ATC code: L01XA02
Product: D01363<JP/US>

Cross-references
CAS: 41575-94-4
PubChem: 7848426
ChEBI: 31355
J-GLOBAL: J362.552D
